NPM1P46 (Homo sapiens): relations recorded in Comparative Toxicogenomics Database

NPM1P46 is affected by sodium arsenite [PMID 34032870].